The Glycosyl Transferase 2 (GT2) Family (TC 4.D.2)
==================================================

Transporter Classification Database family. Class 4: Group Translocators; subclass 4.D: Polysaccharide Synthase/Exporters. Superfamily: Glycosyl Transferase/Transporter (GTT) Superfamily. 23 transport systems.

4.D.2.1.1  UPF0104 of 340 aas and 8 putative TMSs
Example: UPF0104 of Methanococcoides burtonii (Q12TG6) [Archaea]
Protein: Q12TG6 - Putative uncharacterized protein - Methanococcoides burtonii (strain DSM 6242) - 8 TMS
Pfam: PF03706

4.D.2.1.2  Nitrogenase molybdenum-iron (NMI) α and β chain-like protein of 347aas and 10 putative TMSs
Example: NMI-like protein of Methanocorpusculum labreanum Z (A2SSY9) [Archaea]
Protein: MLAB_RS06755 (A2SSY9) - Putative uncharacterized protein - Methanocorpusculum labreanum (strain ATCC 43576 / DSM 4855 / Z) - 10 TMS
PMIDs: 21304657
Pfam: PF03706

4.D.2.1.3  Lysyl phosphatidyl glycerol synthetase
Example: Lysyl-PG synthetase of Archaeoglobus veneficus (F2KRG7) [Archaea]
Substrates: phosphatidylglycerol(1-)
Protein: F2KRG7 - Lysylphosphatidylglycerol synthetase/UPF0104 - Archaeoglobus veneficus (strain DSM 11195 / SNP6) - 8 TMS
Pfam: PF03706

4.D.2.1.4  TerC of 326aas and 10 TMSs
Example: TerC of Selenomonas sp. oral taxon 149 (E0NY51) [Firmicutes]
Protein: E0NY51 - TerC family integral membrane protein - Selenomonas sp. oral taxon 149 str. 67H29BP - 10 TMS
Pfam: PF03706

4.D.2.1.5  Putative ABC transporter (348 aas; 8 TMSs)
Example: Putative ABC transporter of Eubacterium yurii (E0QJ98) [Bacteria]
Protein: E0QJ98 - ABC superfamily ATP binding cassette transporter permease protein - Eubacterium yurii subsp. margaretiae ATCC 43715 - 8 TMS
Pfam: PF03706

4.D.2.1.6  Putative family 2 glycosyl transferase (538 aas; 8 putative TMSs), This protein is designated DPG synthase. Residues 1-220 are in the COGO392 or UPF0108 superfamily while residues 221-538 are in the lysyl phosphatidyl glycerol synthetase domain family). The N-terminal domain of 3.A.3.4.3 (e-8) and an N-terminal domain of 4.D.1.1.3 (e-5) are part of the MFS, but the common domain in TC family 4.D.2 is the lysyl phosphatidyl glycerol synthetase domain.
Example: ORF of Archaeoglobus veneficus (F2KQZ0) [Archaea]
Substrates: glycosyl group
Protein: F2KQZ0 - Glycosyl transferase family 2 - Archaeoglobus veneficus (strain DSM 11195 / SNP6) - 8 TMS
Pfam: PF00535, PF03706

4.D.2.1.7  Putative transporter of 348 aas and 8 TMSs. Is encoded together with and probably functions with the ABC transporter TC# 3.A.1.147.6.
Example: Putaqtive transporter of Clostridium difficile [Firmicutes]
Protein: C9XJW8 - Putative ABC transporter, permease protein - Clostridium difficile (strain CD196) - 8 TMS

4.D.2.1.8  UPF0104 family protein of 387 aas and 7 TMSs.
Example: UPF0104 protein of Ureaplasma parvum
Protein: WP_010891778.1 - UPF0104 family protein - Ureaplasma parvum - 7 TMS

4.D.2.1.9  Glycosyl transferase family 2 (GT2; N-terminal) - GtrA 4 TMS domain (C-terminal) protein of 384 aas and 4 - 7 TMSs.
Example: GT2-GtrA protein of Candidatus Zambryskibacteria bacterium
Protein: OHA89506.1 - hypothetical protein A2829_03460 - Candidatus Zambryskibacteria bacterium RIFCSPHIGHO2_01_FULL_43_60 - 5 TMS

4.D.2.1.10  UPF0104 family protein of 345 aas and 9 or 10 TMSs, in a 5 or 6 + 4 TMS arrangement. Shows extensive similarity to the MFS domains of TC# 3.A.3.4.3 and 4.H.1.2.1.
Example: UPF0104 protein of Chloroflexi bacterium
Protein: RME73333.1 - UPF0104 family protein - Chloroflexi bacterium - 9 TMS

4.D.2.2.1  Uncharacterized protein of 344 aas with 1 N-terminal TMS and 3 C-terminal TMSs.
Example: HP of Haloarcula marismotui (Q5UXW9) [Archaea]
Protein: E6P14_RS17480 (Q5UXW9) - Putative uncharacterized protein - Haloarcula marismortui (strain ATCC 43049 / DSM 3752 / JCM 8966 / VKM B-1809) - 9 TMS
PMIDs: 15520287
Pfam: PF03706

4.D.2.2.2  Pych_15620 (330aas; 8 TMSs) (Most resembles 4.D.2.2.1 and 4.D.2.1.2).
Example: Pych_15620 of Pyrococcus yayanosii (F8AGU2) [Archaea]
Protein: F8AGU2 - Putative uncharacterized protein - Pyrococcus yayanosii (strain CH1 / JCM 16557) - 7 TMS
PMIDs: 21705594
Pfam: PF03706

4.D.2.2.3  Uncharacterized protein of 331 aas and 8 TMSs.
Example: UP of Bdellovibrio bacteriovorus
Protein: BD_RS13470 (Q6MJ43) - Uncharacterized protein - Bdellovibrio bacteriovorus (strain ATCC 15356 / DSM 50701 / NCIB 9529 / HD100) - 8 TMS

4.D.2.2.4  Uncharacterized protein of 335 aas and 8 probable TMSs in a 2 + 2 + 4 arrangement.
Example: UP of Methanobacterium subterraneum
Protein: WP_100905044.1 - UPF0104 family protein - Methanobacterium subterraneum - 9 TMS

4.D.2.2.5  Uncharacterized flippase-like domain-containing protein of 243 aas and 8 TM
Example: UP of Thermococcus sp. 4557
Protein: WP_014012209.1 - flippase-like domain-containing protein - Thermococcus sp. 4557 - 7 TMS

4.D.2.3.1  Sros_7630 (353aas; 8-9 TMSs) (UPF0164 Superfamily)
Example: Sros_7630 of Streptosporangium roseum (D2ARG4) [Actinobacteria]
Protein: D2ARG4 - Putative uncharacterized protein - Streptosporangium roseum (strain ATCC 12428 / DSM 43021 / JCM 3005 / NI 9100) - 9 TMS
Pfam: PF03706

4.D.2.4.1  Rv0204c (412aas; 8 putative TMSs). May be part of a heme iron acquisition system (Tullius et al. 2011).
Example: Rv0204c of Mycobacterium tuberculosis (O53655) [Actinobacteria]
Protein: O53655 - PROBABLE CONSERVED TRANSMEMBRANE PROTEIN - Mycobacterium tuberculosis - 8 TMS
PMIDs: 9634230
Pfam: PF03706

4.D.2.4.2  Varpa_1810 (335aas; 8 TMSs) (TMSs 1-7 resemble TMSs 1-7 of 2.A.1.3.47) (e-10) and 2.A.1.3.44 (e-9) of the MFS).
Example: Varpa_1810 of Variovorax paradoxus (E6V6R4) [β-Proteobacteria]
Protein: E6V6R4 - Putative uncharacterized protein - Variovorax paradoxus (strain EPS) - 8 TMS
Pfam: PF03706

4.D.2.4.3  YbhN of 318 aas and 8 TMSs
Example: YbhN of E. coli [Proteobacteria]
Protein: ybhN (P75770) - Inner membrane protein YbhN - Escherichia coli (strain K12) - 8 TMS - Cell inner membrane / Multi-pass membrane protein

4.D.2.4.4  Uncharaterized protein of 377 aas and 8 TMSs.
Example: UP of Acidithrix ferrooxidans
Protein: KJF15500.1 - hypothetical protein AXFE_36460 - Acidithrix ferrooxidans - 8 TMS

4.D.2.5.1  Cagg_0771 (348aas; 8 TMSs). Shows extensive sequence similarity to 3.A.3.4.3 (N-terminal 300aas; first ~8 TMSs before the ATPase domain) and 2.A.1.3.43 (C-terminal 300aas; last 8 TMSs).
Example: Cagg_0771 of Chloroflexus aggregans (B8G562) [Chloroflexi]
Protein: B8G562 - Putative uncharacterized protein - Chloroflexus aggregans (strain MD-66 / DSM 9485) - 8 TMS
Pfam: PF03706

4.D.2.5.2  Osct_1517 (341aas; 8 TMSs in a 5+3 arrangement like several of those cited above). (Resembles 4.D.2.1.3 and 6 in addition to 3.A.3.4.3 and 2.A.1.3.43)
Example: Osct_1517 of Oscillochloris trichoides (E1IDW6) [Chloroflexi]
Protein: E1IDW6 - Putative uncharacterized protein - Oscillochloris trichoides DG-6 - 8 TMS
PMIDs: 21037015
Pfam: PF03706

4.D.2.5.3  Flippase-like domain-containing protein of 370 aas and 8 TMSs in a 5 + 3 TMS arrangement.
Example: Flippase of Anaerolinea thermophila
Protein: WP_081460202.1 - flippase-like domain-containing protein - Anaerolinea thermophila - 8 TMS